Organism: Escherichia coli O7:K1 (strain IAI39 / ExPEC)

Sub-pathway: nicotinate D-ribonucleotide from nicotinate
Step 1 of 1: Nicotinate phosphoribosyltransferase, gene pncB (ECIAI39_2216), UniProt B7NM43, EC 6.3.4.21
  5-phospho-alpha-D-ribose 1-diphosphate + nicotinate + ATP + H2O = nicotinate beta-D-ribonucleotide + ADP + phosphate + diphosphate [RHEA:36163]
  Function: Catalyzes the synthesis of beta-nicotinate D-ribonucleotide from nicotinate and 5-phospho-D-ribose 1-phosphate at the expense of ATP.
  Evidence for the pathway: by sequence model

Sub-pathway: deamido-NAD(+) from nicotinate D-ribonucleotide
Step 1 of 1: Probable nicotinate-nucleotide adenylyltransferase, gene nadD (ECIAI39_0614), UniProt B7NLZ8, EC 2.7.7.18
  nicotinate beta-D-ribonucleotide + ATP + H(+) = deamido-NAD(+) + diphosphate [RHEA:22860]
  Function: Catalyzes the reversible adenylation of nicotinate mononucleotide (NaMN) to nicotinic acid adenine dinucleotide (NaAD).
  Evidence for the pathway: by sequence model

Sub-pathway: NAD(+) from deamido-NAD(+) (ammonia route)
Step 1 of 1: NH(3)-dependent NAD(+) synthetase, gene nadE (ECIAI39_1314), UniProt B7NT37, EC 6.3.1.5
  deamido-NAD(+) + NH4(+) + ATP = AMP + diphosphate + NAD(+) + H(+) [RHEA:21188]
  Function: Catalyzes the ATP-dependent amidation of deamido-NAD to form NAD. Uses ammonia as a nitrogen source.
  Evidence for the pathway: by sequence model

Sub-pathway: quinolinate from iminoaspartate
Step 1 of 1: Quinolinate synthase, gene nadA (ECIAI39_0718), UniProt B7NMW2, EC 2.5.1.72
  iminosuccinate + dihydroxyacetone phosphate => quinolinate + phosphate + 2 H2O + H(+) [RHEA:25888]
  Cofactors: [4Fe-4S] cluster
  Location: Cytoplasm
  Evidence for the pathway: by sequence model

Pathway: NAD(+) biosynthesis (cofactor biosynthesis) in Escherichia coli O7:K1 (strain IAI39 / ExPEC).
